D-alanine biosynthesis in Rickettsia prowazekii (strain Madrid E)

Class: Amino-acid biosynthesis

Sub-pathway: D-alanine from L-alanine
Step 1 of 1: Alanine racemase, gene alr (RP095), UniProt Q9ZE52, EC 5.1.1.1
  L-alanine = D-alanine [RHEA:20249]
  Cofactors: pyridoxal 5'-phosphate
  Function: Catalyzes the interconversion of L-alanine and D-alanine. May also act on other amino acids.
  Evidence for the pathway: by sequence model
